Curated chemical-gene interactions, Comparative Toxicogenomics Database
Organism: Caenorhabditis elegans

The compound results in increased mutagenesis of gene:
- gpa-10, gpa-11, gpa-14, gpa-4, gpa-6 (PMID 9288111)

Compound: Ethyl Methanesulfonate (MeSH D005020)
